Caption: Proposed TAM biosynthetic pathway in S. sp. 17944, featuring the TAM hybrid PKS-NRPS and the TamI P-450 oxygenase as the key oxidative tailoring enzyme, that accounts for the formation of all TAM congeners isolated to date. TAMs 1–8 were isolated from S. sp. 17944 wild-type, while TAMs 9–13 were from S. sp. 307-9 and S. sp. SCSIO 1666 wild-type or mutant strains.
Paper: (#Issue1)Medium optimization of Streptomyces sp. 17944 for tirandamycin B production and isolation and structural elucidation of tirandamycins H, I, and J. Mostafa E. Rateb, et al. J Antibiot (Tokyo). 2014 Jan;67(1):127-132. PMC3773001, F1
Pathway figure: Proposed TAM biosynthetic pathway in S
